Pathway: zymosterol biosynthesis
Organism: Candida albicans (Yeast)

Class: Steroid biosynthesis

Sub-pathway: zymosterol from lanosterol
Step 5 of 6: 3-keto-steroid reductase ERG27, gene ERG27, UniProt Q874K0, EC 1.1.1.270
  3-dehydro-4alpha-methylzymosterol + NADPH + H(+) => 4alpha-methylzymosterol + NADP(+) [RHEA:36379] PMID:15552648
  Location: Endoplasmic reticulum membrane; Single-pass membrane protein. Lipid droplet
  Function: 3-keto-steroid reductase; part of the third module of ergosterol biosynthesis pathway that includes the late steps of the pathway (PubMed:15552648). ERG27 is a catalytic component of the C-4 demethylation complex that catalyzes the reduction of the keto group on the C-3 (PubMed:15552648). The third module or late pathway involves the ergosterol synthesis itself through consecutive reactions that mainly occur in the endoplasmic reticulum (ER) membrane. Firstly, the squalene synthase ERG9 catalyzes the condensation of 2 farnesyl pyrophosphate moieties to form squalene, which is the precursor of all steroids. Squalene synthase is crucial for balancing the incorporation of farnesyl diphosphate (FPP) into sterol and nonsterol isoprene synthesis. Secondly, the squalene epoxidase ERG1 catalyzes the stereospecific oxidation of squalene to (S)-2,3-epoxysqualene, which is considered to be a rate-limiting enzyme in steroid biosynthesis. Then, the lanosterol synthase ERG7 catalyzes the cyclization of (S)-2,3 oxidosqualene to lanosterol, a reaction that forms the sterol core. In the next steps, lanosterol is transformed to zymosterol through a complex process involving various demethylation, reduction and desaturation reactions. The lanosterol 14-alpha-demethylase ERG11 (also known as CYP51) catalyzes C14-demethylation of lanosterol to produce 4,4'-dimethyl cholesta-8,14,24-triene-3-beta-ol, which is critical for ergosterol biosynthesis. The C-14 reductase ERG24 reduces the C14=C15 double bond of 4,4-dimethyl-cholesta-8,14,24-trienol to produce 4,4-dimethyl-cholesta-8,24-dienol. 4,4-dimethyl-cholesta-8,24-dienol is substrate of the C-4 demethylation complex ERG25-ERG26-ERG27 in which ERG25 catalyzes the three-step monooxygenation required for the demethylation of 4,4-dimethyl and 4alpha-methylsterols, ERG26 catalyzes the oxidative decarboxylation that results in a reduction of the 3-beta-hydroxy group at the C-3 carbon to an oxo group, and ERG27 is responsible for the reduction of the keto group on the C-3. ERG28 has a role as a scaffold to help anchor ERG25, ERG26 and ERG27 to the endoplasmic reticulum and ERG29 regulates the activity of the iron-containing C4-methylsterol oxidase ERG25. Then, the sterol 24-C-methyltransferase ERG6 catalyzes the methyl transfer from S-adenosyl-methionine to the C-24 of zymosterol to form fecosterol. The C-8 sterol isomerase ERG2 catalyzes the reaction which results in unsaturation at C-7 in the B ring of sterols and thus converts fecosterol to episterol. The sterol-C5-desaturase ERG3 then catalyzes the introduction of a C-5 double bond in the B ring to produce 5-dehydroepisterol. The C-22 sterol desaturase ERG5 further converts 5-dehydroepisterol into ergosta-5,7,22,24(28)-tetraen-3beta-ol by forming the C-22(23) double bond in the sterol side chain. Finally, ergosta-5,7,22,24(28)-tetraen-3beta-ol is substrate of the C-24(28) sterol reductase ERG4 to produce ergosterol (Probable).
  Function: Facilitates the association of ERG7 with lipid particles preventing its digestion in the endoplasmic reticulum and the lipid particles.
  Evidence for the pathway: experimental (PMID:15552648)
